Lipid IV(A) biosynthesis in Shewanella baltica (strain OS155 / ATCC BAA-1091)

Class: Glycolipid biosynthesis

Sub-pathway: lipid IV(A) from (3R)-3-hydroxytetradecanoyl-[acyl-carrier-protein] and UDP-N-acetyl-alpha-D-glucosamine
Step 2 of 6: UDP-3-O-acyl-N-acetylglucosamine deacetylase, gene lpxC (Sbal_0407), UniProt A3CZM6, EC 3.5.1.108
  a UDP-3-O-[(3R)-3-hydroxyacyl]-N-acetyl-alpha-D-glucosamine + H2O = a UDP-3-O-[(3R)-3-hydroxyacyl]-alpha-D-glucosamine + acetate [RHEA:67816]
  Cofactors: Zn(2+)
  Function: Catalyzes the hydrolysis of UDP-3-O-myristoyl-N-acetylglucosamine to form UDP-3-O-myristoylglucosamine and acetate, the committed step in lipid A biosynthesis.
  Evidence for the pathway: by sequence model
Step 4 of 6: UDP-2,3-diacylglucosamine hydrolase, gene lpxH (Sbal_1599), UniProt A3D300, EC 3.6.1.54
  UDP-2-N,3-O-bis[(3R)-3-hydroxytetradecanoyl]-alpha-D-glucosamine + H2O = 2-N,3-O-bis[(3R)-3-hydroxytetradecanoyl]-alpha-D-glucosaminyl 1-phosphate + UMP + 2 H(+) [RHEA:25213]
  Cofactors: Mn(2+)
  Location: Cell inner membrane; Peripheral membrane protein; Cytoplasmic side
  Evidence for the pathway: by sequence model
Step 6 of 6: Tetraacyldisaccharide 4'-kinase, gene lpxK (Sbal_1684), UniProt A3D382, EC 2.7.1.130
  a lipid A disaccharide + ATP = a lipid IVA + ADP + H(+) [RHEA:67840]
  Function: Transfers the gamma-phosphate of ATP to the 4'-position of a tetraacyldisaccharide 1-phosphate intermediate (termed DS-1-P) to form tetraacyldisaccharide 1,4'-bis-phosphate (lipid IVA).
  Evidence for the pathway: by sequence model
